Kinetic measurements of one enzymatic reaction
Escherichia coli: In phosphorous-containing anhydrides (EC 3.6.1), rsgA (P39286). Source: YjeQ, an essential, conserved, uncharacterized protein from Escherichia coli, is an unusual GTPase with circularly permuted G-motifs and marked burst kinetics (PMID 12220175).
  - forward direction; rate law Michaelis-Menten; recombinant; pH 7.5, 23 °C; Km(ITP) 0.0013 ± 0.0003 M, kcat/Km(ITP) 1 M^-1 s^-1, concentration(unknown compound) 1e-06 M, kcat 0.00125 ± 0.0001111 s^-1, concentration(ITP) 1e-05 to 0.005 M
Salmo salar: adenosinetriphosphatase (EC 3.6.1.3).
  - forward direction; rate law Inhibition; pH 8, 10 °C; Ki(ADP) 1e-06 M, concentration(ITP) 0.001 M, concentration(Mg2+) 0.001 M
Salmo salar: adenosinetriphosphatase (EC 3.6.1.3). Source: Some properties of isolated mitochondrial ATPase from salmon heart (PMID 6150804).
  - forward direction; tissue heart; cofactor Mg2+; rate law Michaelis-Menten; pH 6.9, 10 °C; concentration(ITP) 0 to 0.00167 M, Km(ITP) 0.00097 M, concentration(Mg2+) 0.000833 M
  - forward direction; tissue heart; cofactor Mg2+; rate law Product inhibition; pH 8, 30 °C; Ki(IDP) 0.00014 to 0.00018 M, concentration(IDP) 0.0001 to 0.0005 M, concentration(Mg2+) 0.001 M, concentration(ITP) 0.0005 to 0.004 M

Reaction: H2O + ITP <-> Phosphate + IDP (SABIO-RK)